Relations of Homo sapiens PAQR3 in Comparative Toxicogenomics Database, through Pathway Commons
This database curates links between chemicals and genes. Its gene-to-gene pairs are inferred by rule, often only because both genes are linked to the same chemical, so the cited papers may not show a direct effect.

PAQR3 has its state changed by ABCB1 [PMID 25728017, 28903495]; ALAD [PMID 16341691, 19515364, 20510440, 28903495, 30025905, 30081045]; ALDH2 [PMID 28212632, 28903495]; BACH1 [PMID 28903495, 36096218]; GCLM [PMID 25728017, 28903495]; GSTT1 [PMID 25728017, 28903495]; HECTD4 [PMID 28212632, 28903495]; MT2A [PMID 22005883, 28903495]; MYL2 [PMID 28212632, 28903495]; SLC11A2 [PMID 25483413, 28903495]; SLC4A7 [PMID 17687451, 28903495]; STIM1 [PMID 24953315, 28903495]; TRPC1 [PMID 24953315, 28903495]; VDR [PMID 19515364, 20692022, 23433214, 28903495].
PAQR3 is affected by 17beta-estradiol [PMID 31614463, 32145629]; 2,3,7,8-tetrachlorodibenzodioxine [PMID 20106945, 21632981]; 2-methylcholine [PMID 21179406]; 5-aza-2'-deoxycytidine [PMID 23300844]; N(alpha)-methyl-L-tryptophan [PMID 31054353]; aflatoxin B1 [PMID 27153756]; all-trans-retinoic acid [PMID 33167477]; aristolochic acid A [PMID 33212167]; benzo[a]pyrene [PMID 27901495]; bisphenol A [PMID 31601247]; cisplatin [PMID 23300844]; cobalt dichloride [PMID 19320972]; copper(II) sulfate [PMID 19549813]; cyclosporin A [PMID 25562108]; doxorubicin [PMID 29803840]; isotretinoin [PMID 20436886]; lead(0) [PMID 28903495]; methyl methanesulfonate [PMID 23649840]; methylparaben [PMID 31745603]; propanal [PMID 26079696]; quercetin [PMID 21632981]; quinolin-8-ol [PMID 21632981]; urethane [PMID 28818685]; valproic acid [PMID 25979313, 29154799].